A drug

Properties:
  Formula: C17H20N4O2
  Exact mass: 312.1586
  Mol weight: 312.37

Efficacy:
  Antiseptic, Disinfectant

Name of this drug: Propamidine (INN)
KEGG drug D07205

Classification:
  Anatomical Therapeutic Chemical (ATC) classification > D DERMATOLOGICALS > D08 ANTISEPTICS AND DISINFECTANTS > D08A ANTISEPTICS AND DISINFECTANTS > D08AC Biguanides and amidines > D08AC03 Propamidine
  Anatomical Therapeutic Chemical (ATC) classification > S SENSORY ORGANS > S01 OPHTHALMOLOGICALS > S01A ANTIINFECTIVES > S01AX Other antiinfectives > S01AX15 Propamidine

Comment:
  Amidines
  ATC code: D08AC03 S01AX15
  Chemical structure group: DG00424

Cross-references:
  CAS: 104-32-5
  PubChem: 51091543
  PDB-CCD: TNT[PDBj]
  LigandBox: D07205
  NIKKAJI: J5.031H
